Transport systems of one family in the Transporter Classification Database (Recognized transporters of unknown biochemical mechanism).

The putative arginine uptake porter, ArgP. Regulated by arginine repressor ArgR (Rodionov et al. 2011)
  Example: ArgP of Shewanella oneidensis (Q8EHH6) [Bacteria]
  Substrates: arginine
  Protein: Q8EHH6 - Membrane protein, putative - shewanella oneidensis - 10 TMS - Membrane / Multi-pass membrane protein
  PMIDs: 12368813

The putative histidine uptake porter, HutP. Encoded in histidine utilization operons (Ravcheev et al. 2011)
  Example: HutP of Geobacillus kaustophilus (Q5L082) [Bacteria]
  Substrates: histidine
  Protein: Q5L082 - Hypothetical conserved protein - geobacillus kaustophilus - 11 TMS - Membrane / Multi-pass membrane protein
  PMIDs: 15576355

The putative histidine uptake porter, HutP. Encoded in histidine utilization operons and regulated by predicted histidine repressor HutR (Ravcheev et al. 2011)
  Example: HutP of Staphylococcus aureus (Q99WQ7) [Bacteria]
  Substrates: histidine
  Protein: Q99WQ7 - Putative uncharacterized protein - Staphylococcus aureus (strain Mu50 / ATCC 700699) - 12 TMS

Sporulation integral membrane protein, YlbJ
  Example: YlbJ of Thermincola potens (D5X8Q3) [Bacteria]
  Protein: D5X8Q3 - Sporulation integral membrane protein YlbJ - Thermincola potens (strain JR) - 9 TMS

Sporulation integral membrane protein required for spore cortex formation; trascribed by sigma-E RNA Polymerase (Eichenberger et al., 2003). (408 aas; 10 TMSs; two repeats; Gate Superfamily).
  Example: YlbJ of Bacillus subtilis (O34765) [Bacteria]
  Protein: ylbJ (O34765) - Sporulation integral membrane protein YlbJ - Bacillus subtilis (strain 168) - 9 TMS - Cell membrane / Multi-pass membrane protein
  PMIDs: 9384377, 12662922

5 TMS homologue of YlbJ (242 aas).
  Example: 5 TMS YlbJ homologue of Vibrio mimicus (D2YRH2) [Bacteria]
  Protein: D2YRH2 - Putative uncharacterized protein - Vibrio mimicus VM573 - 4 TMS

The uncharacterized YjiH protein of 227 aas and 4 - 5 TMSs. Putative nucleoside recognition pore and gate family; putative inner membrane transporter.
  Example: YjiH of E. coli
  Protein: yjiH (P39379) - Uncharacterized protein YjiH - Escherichia coli (strain K12) - 4 TMS - Cell membrane / Multi-pass membrane protein

Together, these records describe The Putative Arginine Transporter (ArgW) Family (TC 9.A.5).